LIMS1 (LIM and senescent cell antigen-like domains 1)
Signalling relations curated in SPIKE. Organism: Homo sapiens.

Interacts with: ILK (IP) [PMID 16189514]; UBR7 (IP) [PMID 16713569]; EHMT2 (IP) [PMID 16189514]; NCK2 (IP) [PMID 16713569]; RBBP8 (IP) [PMID 16189514]; EGFL7 (IP) [PMID 16713569]; ACP6 (IP) [PMID 17353931]; LPXN (IP) [PMID 16189514]